Glycan: (GalNAc)1 (GlcA)1 (LFuc)2 (S)2
KEGG glycan G07768

[Properties]
* Mass: 849.8
* Composition: (GalNAc)1 (GlcA)1 (LFuc)2 (S)2

[Cross-references]
* CCSD
* GlyTouCan: G86631KC
* JCGGDB: JCGG-STR013454
